Reaction: spermidine:NAD+ oxidoreductase
KEGG reaction R07477

Equation
Spermidine + NAD+ <=> Dehydrospermidine + NADH + H+

Compounds
NAD+ (C00003, C21H28N7O14P2)
NADH (C00004, C21H29N7O14P2)
H+ (C00080, H)
Spermidine (C00315, C7H19N3)
Dehydrospermidine (C15853, C7H17N3)

Substrate-product pairs
NAD+ / NADH (RC00001)
Spermidine / Dehydrospermidine (RC01819)

Enzymes
deoxyhypusine synthase (EC 2.5.1.46)

Comment
the first step of multi-step reaction (see R05329, R07477+R07479+R07480+R07478)
subsequently R07479

Cross-references
RHEA: 19908
